Organism: Mus musculus
Assembly: Heterohexamer

Components:
the complex Classical and lectin pathway C3 convertase complex C4b2a-B (CPX-6198), 1 copy
the complex Complement C3b complex (CPX-988), 1 copy

All protein subunits: C2, C3, C4b
EC: 3.4.21.43
Evidence: biological system reconstruction evidence based on inference from background scientific knowledge used in manual assertion (ECO:0005547)
References: PMID 12878586, PMID 2387864, PMID 3495629, PMID 6906228, PMID 19302245, PMID 12440962, PMID 26489954

Complex: Classical and lectin pathway C5 convertase complex C4b2a3b-B
Complex Portal accession: CPX-6200
Also called: Classical and lectin pathway C3 convertase complex C4b2bC3b; Classical and lectin pathway C3 convertase complex C4bC2bC3b-B; Classical and lectin pathway C3 convertase complex C4b2bC3b-B; Classical and lectin pathway C3 convertase complex C4bC2bC3b; Classical and lectin pathway C3 convertase complex C4bC2aC3b

A serine-type endopeptidase complex of the classical and lectin pathway of complement activation of the innate immune system. Cleaves Complement C5 precursor (P06684) into anaphylatoxin C5A (P06684-PRO_0000005994) and Complement C5b (P06684-PRO_0000005991, P06684-PRO_0000005995). Binds to pathogen cells via its reactive thioester moiety. Acts as an opsonin and interacts with glycoproteins and carbohydrates on pathogenic or apoptotic target cell surfaces through its reactive thioester moiety. Opsonization of target cells leads to enhanced phagocytosis, lysis of target cells via membrane attack complex assembly, clearance of antibody-antigen complexes and up-regulation of the adaptive response.

Properties: Classical and lectin pathways C5 convertase is formed by the binding of the classical and lectin pathways C3 convertase to its catalytic product, C3b.

Gene Ontology: serine-type endopeptidase activity (GO:0004252); complement activation (GO:0006956); extrinsic component of plasma membrane (GO:0019897); positive regulation of immune response (GO:0050778); positive regulation of opsonization (GO:1903028)